Reaction: CoA (MNXM727276) + Acylglycerone phosphate (MNXM731567) = Acyl-CoA (MNXM729261) + dihydroxyacetone phosphate (MNXM77)
Not balanced or not checked.
Compounds:
- CoA (MNXM727276; chebi:57287), C21H32N7O16P3S, charge -4, SMILES CC(C)(COP(=O)([O-])OP(=O)([O-])OC[C@H]1O[C@@H](N2C=NC3=C2N=CN=C3N)[C@H](O)[C@@H]1OP(=O)([O-])[O-])[C@@H](O)C(=O)NCCC(=O)NCCS
- Acylglycerone phosphate (MNXM731567; seedM:cpd12300), C4H4O7P*, charge -2, SMILES [*]C(=O)OCC(=O)COP(=O)([O-])[O-]
- Acyl-CoA (MNXM729261; seedM:cpd11611), C22H31N7O17P3S*, charge -4, SMILES [*]C(=O)SCCNC(=O)CCNC(=O)[C@H](O)C(C)(C)COP(=O)([O-])OP(=O)([O-])OC[C@H]1O[C@@H](N2C=NC3=C(N)N=CN=C32)[C@H](O)[C@@H]1OP(=O)([O-])[O-]
- dihydroxyacetone phosphate (MNXM77; chebi:57642), C3H5O6P, charge -2, SMILES O=C(CO)COP(=O)([O-])[O-]

The same reaction in each source database:
- ModelSEED: Glycerone-phosphate + Acyl-CoA = CoA + Acylglycerone phosphate

Names: Acyl-CoA:glycerone-phosphate O-acyltransferase; Dihydroxyacetone phosphate acyltransferase 2; R01013; glycerone-phosphate O-acyltransferase
EC numbers: 2.3.1.42 (glycerone-phosphate O-acyltransferase)
Source identifiers: ModelSEED rxn05919
MetaNetX MNXR147135
